Apbb2 (MGI:MGI:108405)
Organism: Mus musculus
Type: Gene Ontology causal activity model

Annotated activities:
- Apbb2 acts causally upstream of or within positive regulation of apoptotic process [PMID 15629131]
- Apbb2 acts causally upstream of or within extracellular matrix organization (occurs in cerebral cortex) [PMID 16407979]
- Apbb2 acts causally upstream of or within negative regulation of apoptotic process [PMID 15629131]
- Apbb2 acts causally upstream of or within neuron migration (occurs in cerebral cortex; results in movement of CNS neuron (sensu Vertebrata)) [PMID 16407979]
- Apbb2 acts causally upstream of or within axon guidance (occurs in cerebral cortex) [PMID 16407979]
- Apbb2 has protein binding; input Mapk8 [PMID 15629131]
Other statements:
- Apbb2 (located in cytoplasm) [PMID 15629131]